Pathway figure: Insights into Alexandrium minutum Nutrient Acquisition, Metabolism and Saxitoxin Biosynthesis through Comprehensive Transcriptome Survey
Paper: Insights into Alexandrium minutum Nutrient Acquisition, Metabolism and Saxitoxin Biosynthesis through Comprehensive Transcriptome Survey. Muhamad Afiq Akbar, et al. Biology (Basel). 2021 Sep;10(9):826. PMC8465370, F5
Candidate Homo sapiens genes, from OCR of the figure and alias matching: AMT, ASL, CIT, CP, OTC

Caption: A model for the subcellular localization and metabolic pathway of nitrogen metabolisms by A. minutum. The full names of the proteins within the figure legend are available in ().
